Histone H2A
Organism: Homo sapiens
Source: UniProt family, family

Members (20):
H2AB1, H2AB3, H2AC1, H2AC12, H2AC14, H2AC15, H2AC18, H2AC20, H2AC21, H2AC25, H2AC4, H2AC6, H2AC7, H2AJ, H2AL3, H2AX, H2AZ1, H2AZ2, MACROH2A1, MACROH2A2